IL22RA1+IL20RB
Organism: Homo sapiens

Ligands in cell-cell communication lists:
1. IL20 (Interleukin-20): listed by CellChatDB v2, CellPhoneDB v5, ICELLNET v2; IL10 signalling; secreted signaling; KEGG: hsa04060; Signaling by Interleukin; ligand-receptor; Cytokine: type 2; PMID 15032600
2. IL24 (Interleukin-24): listed by CellChatDB v2, CellPhoneDB v5, ICELLNET v2; IL10 signalling; secreted signaling; KEGG: hsa04060; Signaling by Interleukin; ligand-receptor; Cytokine: type 2; PMID 15032600